MNXR199867: reaction in the MetaNetX namespace

Reaction: an antimycin + CoA = a C8-hydroxy antimycin + an acyl-CoA
Not balanced or not checked.
EC numbers: 2.3.1.M107

The same reaction in each source database:
- MetaCyc RXN-23194: an acyl-CoA + a C8-hydroxy antimycin => an antimycin + coenzyme A
